Pathway figure: MiR-148a promotes starvation-induced autophagic activity in HSCs, at least in part, through suppressing the Hedgehog signaling pathway
Paper: Induction of autophagy and apoptosis by miR-148a through the sonic hedgehog signaling pathway in hepatic stellate cells. Xu-You Liu, et al. Am J Cancer Res. 2015;5(9):2569-2589. PMC4633891, F10
Text mining of the figure suggests these Homo sapiens genes: GAS1, SMO, GLI1

Caption: MiR-148a promotes starvation-induced autophagic activity in HSCs, at least in part, through suppressing the Hedgehog signaling pathway. Starvation stimulates the upregulation of miR-148a expression, miR-148a can directly interact with the 3’-UTRs of the Gas1 mRNA and followed by inhibit Hedgehog pathway activity, resulting in increased autophagosome accumulation. MiR-148a inhibits proliferation and promotes apoptosis by inducing autophagy in HSCs.
